Reaction: UDP (MNXM1102128) + O-beta-D-glucosyl-trans-zeatin (MNXM1371272) + H(+) (MNXM1) = UDP-alpha-D-glucose (MNXM1364019) + zeatin (MNXM1371471)
Mass and charge balanced.
Compounds:
- UDP (MNXM1102128; chebi:58223), C9H11N2O12P2, charge -3, SMILES O=C1C=CN([C@@H]2O[C@H](COP(=O)([O-])OP(=O)([O-])[O-])[C@@H](O)[C@H]2O)C(=O)N1
- O-beta-D-glucosyl-trans-zeatin (MNXM1371272; chebi:38266), C16H23N5O6, charge 0, SMILES C/C(=C\CNC1=NC=NC2=C1N=CN2)CO[C@@H]1O[C@H](CO)[C@@H](O)[C@H](O)[C@H]1O
- H(+) (MNXM1; mnx:PROTON), H, charge 1, SMILES [H+]
- UDP-alpha-D-glucose (MNXM1364019; chebi:58885), C15H22N2O17P2, charge -2, SMILES O=C1C=CN([C@@H]2O[C@H](COP(=O)([O-])OP(=O)([O-])O[C@H]3O[C@H](CO)[C@@H](O)[C@H](O)[C@H]3O)[C@@H](O)[C@H]2O)C(=O)N1
- zeatin (MNXM1371471; chebi:15333), C10H13N5O, charge 0, SMILES CC(=CCNC1=NC=NC2=C1N=CN2)CO

The same reaction in each source database:
- SABIO-RK: UDP-D-glucose + Zeatin = UDP + O-beta-D-Glucosylzeatin

Names: trans-zeatin O-beta-D-glucosyltransferase
EC numbers: 2.4.1.203 (trans-zeatin O-beta-D-glucosyltransferase)
Source identifiers: SABIO-RK 9235
MetaNetX MNXR197552
